Organism: Homo sapiens
Source: CancerGeneCensus, mutation type

Members (6):
- CBLB, CD79B, CTNNA2, EIF1AX, ERCC3, FBLN2

Category: Mis;S